Organism: Homo sapiens
Source: CellPhoneDB, functional category of intercellular communication
Parent category: ligand

Members (69):
- ADCYAP1, ADIPOQ, ADM, ADM2, APELA, APLN, AVP, CALCA, CALCB, CCK, CGA, CGB1, CGB2, CGB8, CORT, CRH, EPO, FSHB, GAL, GALP, GAST, GCG, GH1, GH2, GHRL, GIP, GNRH1, GNRH2, GPHA2, GPHB5, IAPP, IGF2, INHA, INHBA, INHBB, INHBC, INHBE, INS, INSL3, INSL5, KL, LHB, MLN, NPPA, OXT, PMCH, POMC, PPY, PRL, PRLH
- PTH, PTHLH, PYY, RLN1, RLN2, RLN3, SCT, SPX, SST, TG, THPO, TRH, TSHB, UCN, UCN2, UCN3, UTS2, UTS2B, VIP

Category: hormone